BioModels MODEL2502180001: Kilian2024 - Immune cell dynamics in Cue-Induced Extended Human Colitis Model

Organism: Homo sapiens
Publication: PMID 38914538
Annotated as: DOID:0050589

Kilian2024 - Immune cell dynamics in Cue-Induced Extended Human Colitis Model
Single-cell technologies such as scRNA-seq and flow cytometry provide critical insights into immune cell behavior in inflammatory bowel disease (IBD). However, integrating these datasets into computational models for dynamic analysis remains challenging. Here, Kilian et al., (2024) developed a deterministic ODE-based model that incorporates these technologies to study immune cell population changes in murine colitis. The model parameters were optimized to fit experimental data, ensuring an accurate representation of immune cell behavior over time. It was then validated by comparing simulations with experimental data using Pearson’s correlation and further tested on independent datasets to confirm its robustness. Additionally, the model was applied to clinical bulk RNA-seq data from human IBD patients, providing valuable insights into immune system dynamics and potential therapeutic strategies.
Figure 4c, obtained from the simulation of human colitis model is highlighted here.
This model is described in the article:
Kilian, C., Ulrich, H., Zouboulis, V.A. et al. Longitudinal single-cell data informs deterministic modelling of inflammatory bowel disease. npj Syst Biol Appl 10, 69 (2024). https://doi.org/10.1038/s41540-024-00395-9
Abstract: Single-cell-based methods such as flow cytometry or single-cell mRNA sequencing (scRNA-seq) allow deep molecular and cellular profiling of immunological processes. Despite their high throughput, however, these measurements represent only a snapshot in time. Here, we explore how longitudinal single-cell-based datasets can be used for deterministic ordinary differential equation (ODE)-based modelling to mechanistically describe immune dynamics. We derived longitudinal changes in cell numbers of colonic cell types during inflammatory bowel disease (IBD) from flow cytometry and scRNA-seq data of murine colitis using ODE-based models. Our mathematical model generalised well across different protocols and experimental techniques, and we hypothesised that the estimated model parameters reflect biological processes. We validated this prediction of cellular turnover rates with KI-67 staining and with gene expression information from the scRNA-seq data not used for model fitting. Finally, we tested the translational relevance of the mathematical model by deconvolution of longitudinal bulk mRNA-sequencing data from a cohort of human IBD patients treated with olamkicept. We found that neutrophil depletion may contribute to IBD patients entering remission. The predictive power of IBD deterministic modelling highlights its potential to advance our understanding of immune dynamics in health and disease.
This model was curated during the Hackathon hosted by BioMed X GmbH in 2024.

Compartments: Colon mucosal (size 1) BTO:0000269

Species
- Mac: initial 0.0608414; CL:0000235
- Bcell: initial 0.0468868; CL:0000236; GO:0042100
- Neutr: initial 0.0481656; CL:0000775
- Tcell: initial 0.0215256; CL:0000084
- Epi: initial 0.300978; CL:0000066
- Cue: initial 0.0708283; GO:0043065; GO:0007165; GO:0090022
- ActiveIBD: initial 6.53631; DOID:0050589
- Resolution: initial 1.09298; NCIT:C25655

Reactions
1. R7 Bcell degradation: Bcell => (nothing)
   rate = Comp1 * Cell_degradation_1(Bcell, k_turnB)
2. R9 Mac degradation: Mac => (nothing)
   rate = Comp1 * Cell_degradation_2(Mac, k_turnM)
3. R11 Neutr degradation: Neutr => (nothing)
   rate = Comp1 * Cell_degradation_3(Neutr, k_turnN)
4. R13 Tcell degradation: Tcell => (nothing)
   rate = Comp1 * Cell_degradation_4(Tcell, k_turnT)
5. R14 Epi cell production: (nothing) => Epi
   rate = Comp1 * cell_production_without_factor_1(Epi, k_turnE)
6. R1 Cue decay: Cue => (nothing)
   rate = Comp1 * k_cue * Cue
7. R2 ActiveIBD develop: (nothing) => ActiveIBD
   rate = Comp1 * Constant_flux__irreversible(k_act)
8. R3 ActiveIBD heal: ActiveIBD => (nothing)
   rate = Comp1 * heal_with__1_order_factor_1(ActiveIBD, k_act)
9. R4 Resolution develop: (nothing) => Resolution
   rate = Comp1 * Constant_flux__irreversible(k_res)
10. R5 Resolution decay: Resolution => (nothing)
   rate = Comp1 * heal_with__1_order_factor_2(Resolution, k_res)
11. R6 Bcell production: (nothing) => Bcell
   modifier: Resolution (raises the rate)
   rate = Comp1 * Cell_production_1(Bcell, Resolution, k_turnB)
12. R8 Mac production: (nothing) => Mac
   modifier: ActiveIBD (raises the rate)
   rate = Comp1 * Cell_production_2(ActiveIBD, Mac, k_turnM)
13. R10 Neutr production: (nothing) => Neutr
   modifier: Cue (raises the rate)
   rate = Comp1 * Cell_production_3(Cue, Neutr, k_turnN)
14. R12 Tcell production: (nothing) => Tcell
   modifier: ActiveIBD (raises the rate)
   rate = Comp1 * Cell_production_4(ActiveIBD, Tcell, k_turnT)
15. R15 Epi cell degradation: Epi => (nothing)
   modifier: Cue (raises the rate)
   rate = Comp1 * cell_degradation_with_factor_1(Cue, Epi, k_turnE)

Functions
- Constant_flux__irreversible(v) = v
- cell_production_without_factor_1(Epi, k_turnE) = k_turnE * Epi
- Cell_degradation_2(Mac, k_turnM) = 1 / k_turnM * Mac
- Cell_degradation_4(Tcell, k_turnT) = 1 / k_turnT * Tcell
- Cell_degradation_1(Bcell, k_turnB) = 1 / k_turnB * Bcell
- cell_degradation_with_factor_1(Cue, Epi, k_turnE) = 1 / k_turnE * Cue * Epi
- Cell_production_3(Cue, Neutr, k_turnN) = k_turnN * Cue * Neutr
- heal_with__1_order_factor_2(Resolution, k_res) = 1 / k_res * Resolution
- heal_with__1_order_factor_1(ActiveIBD, k_act) = 1 / k_act * ActiveIBD
- Cell_production_1(Bcell, Resolution, k_turnB) = k_turnB * Resolution * Bcell
- Cell_production_4(ActiveIBD, Tcell, k_turnT) = k_turnT * ActiveIBD * Tcell
- Cell_production_2(ActiveIBD, Mac, k_turnM) = k_turnM * ActiveIBD * Mac
- Cell_degradation_3(Neutr, k_turnN) = 1 / k_turnN * Neutr

Parameters
k_turnB = 1.07358 1/d; k_turnM = 0.384248 1/d; k_turnN = 3.77399 1/d; k_turnT = 0.385202 1/d; k_turnE = 0.263711 1/d; k_cue = 0.000389828 1/d; k_act = 2.60586 1/d; k_res = 0.932111 1/d

Initial assignments
- Mac = exp(-2.79948)
- Bcell = exp(-3.06002)
- Neutr = exp(-3.03311)
- Tcell = exp(-3.83851)
- Epi = exp(-1.20072)
- Cue = exp(-2.6475)
- ActiveIBD = exp(1.87737)
- Resolution = exp(0.0889093)
- k_turnB = exp(0.0709996)
- k_turnM = exp(-0.956468)
- k_turnN = exp(1.32813)
- k_turnT = exp(-0.953986)
- k_turnE = exp(-1.3329)
- k_cue = exp(-7.8498)
- k_act = exp(0.957762)
- k_res = exp(-0.0703037)